# DAPK1 (death associated protein kinase 1)

Organism: Homo sapiens
Source: Phospho.ELM

Substrates and sites (5):
- BECN1 (beclin 1): T119 MENLSRRLKVTGDLFDIMSGQ; PMID 19180116
- DAPK1 (death associated protein kinase 1): S308 KFAARKKWKQSVRLISLCQRL; PMID 11579085
- CAMKK2 (calcium/calmodulin dependent protein kinase kinase 2): S511 EGSRREERSLSAPGNLLTKKP; PMID 15209507
- MCM3 (minichromosome maintenance complex component 3): S160 ATKKTIERRYSDLTTLVAFPS; PMID 18283219
- TP53 (tumor protein p53): S20 VEPPLSQETFSDLWKLLPENN; PMID 17339337
